Equation: chlorophyllide a + 2 NADPH + 2 O2 + 2 H(+) = chlorophyllide b + 2 NADP(+) + 3 H2O
Left side:
- chlorophyllide a [chlorophyllide a(2−)]: CHEBI:83348; formula C35H32MgN4O5, charge -2; SMILES C=Cc1c(C)c2n3c1=CC1=[N+]4C(=Cc5c(C)c6c7n5[Mg-2]34[N+]3=C(C=2)[C@@H](C)[C@H](CCC(=O)[O-])C3=C7[C-](C(=O)OC)C6=O)C(CC)=C1C
- 2 x NADPH [NADPH(4−)]: CHEBI:57783; formula C21H26N7O17P3, charge -4; SMILES NC(=O)C1=CN([C@@H]2O[C@H](COP(=O)([O-])OP(=O)([O-])OC[C@H]3O[C@@H](n4cnc5c(N)ncnc54)[C@H](OP(=O)([O-])[O-])[C@@H]3O)[C@@H](O)[C@H]2O)C=CC1
- 2 x O2 [dioxygen]: CHEBI:15379; formula O2, charge 0; SMILES O=O
- 2 x H(+) [hydron]: CHEBI:15378; formula H, charge 1; SMILES [H+]
Right side:
- chlorophyllide b [chlorophyllide b(2−)]: CHEBI:83356; formula C35H30MgN4O6, charge -2; SMILES C=Cc1c(C)c2n3c1=CC1=[N+]4C(=Cc5c(C)c6c7n5[Mg-2]34[N+]3=C(C=2)[C@@H](C)[C@H](CCC(=O)[O-])C3=C7[C-](C(=O)OC)C6=O)C(CC)=C1C=O
- 2 x NADP(+) [NADP(3−)]: CHEBI:58349; formula C21H25N7O17P3, charge -3; SMILES NC(=O)c1ccc[n+]([C@@H]2O[C@H](COP(=O)([O-])OP(=O)([O-])OC[C@H]3O[C@@H](n4cnc5c(N)ncnc54)[C@H](OP(=O)([O-])[O-])[C@@H]3O)[C@@H](O)[C@H]2O)c1
- 3 x H2O [water]: CHEBI:15377; formula H2O, charge 0; SMILES O
Reaction SMILES (left to right): C=CC1=C(C)/C2=C/C3=[N+]4C(=C5C6=C(C(=O)[C-]5C(=O)OC)/C(C)=C5/C=C7/C(CC)=C(C)C8=[N+]7[Mg-2]4(N65)N2/C1=C\8)[C@@H](CCC(=O)[O-])[C@@H]3C.NC(=O)C1=CN([C@@H]2O[C@H](COP(=O)([O-])OP(=O)([O-])OC[C@H]3O[C@@H](N4C=NC5=C4N=CN=C5N)[C@H](OP(=O)([O-])[O-])[C@@H]3O)[C@@H](O)[C@H]2O)C=CC1.NC(=O)C1=CN([C@@H]2O[C@H](COP(=O)([O-])OP(=O)([O-])OC[C@H]3O[C@@H](N4C=NC5=C4N=CN=C5N)[C@H](OP(=O)([O-])[O-])[C@@H]3O)[C@@H](O)[C@H]2O)C=CC1.O=O.O=O.[H+].[H+]>>C=CC1=C(C)/C2=C/C3=[N+]4C(=C5C6=C(C(=O)[C-]5C(=O)OC)/C(C)=C5/C=C7/C(CC)=C(C=O)C8=[N+]7[Mg-2]4(N65)N2/C1=C\8)[C@@H](CCC(=O)[O-])[C@@H]3C.NC(=O)C1=CC=C[N+]([C@@H]2O[C@H](COP(=O)([O-])OP(=O)([O-])OC[C@H]3O[C@@H](N4C=NC5=C4N=CN=C5N)[C@H](OP(=O)([O-])[O-])[C@@H]3O)[C@@H](O)[C@H]2O)=C1.NC(=O)C1=CC=C[N+]([C@@H]2O[C@H](COP(=O)([O-])OP(=O)([O-])OC[C@H]3O[C@@H](N4C=NC5=C4N=CN=C5N)[C@H](OP(=O)([O-])[O-])[C@@H]3O)[C@@H](O)[C@H]2O)=C1.[H]O[H].[H]O[H].[H]O[H]
Status: approved, chemically balanced.

Enzymes curated in Swiss-Prot (4 proteins, 4 organisms):
- Arabidopsis thaliana (Mouse-ear cress): CAO (Q9MBA1; experimental; PMID:10758481)
- Chlamydomonas reinhardtii (Chlamydomonas smithii): CAO (Q9ZWM5)
- Dunaliella salina (Green alga) (Protococcus salinus): CAO (Q9XJ38)
- Oryza sativa subsp. japonica (Rice): CAO (Q8S7E1)

Literature: PMID:15086960, PMID:10468639, PMID:10758481

Enzyme classification: EC 1.14.13.122, chlorophyllide a oxygenase
Gene Ontology function: GO:0010277 chlorophyllide a oxygenase activity
Cross-references: MetaCyc RXN-13398; KEGG R10080
Comment: Multi-step reaction: RHEA:22676 and RHEA:22136
Rhea entry RHEA:30359.
